Drug group: Aprepitant
KEGG drug group DG00066

Class:
Gastrointestinal agent
DG01762  Antiemetic
Metabolizing enzyme substrate
DG01633  CYP3A/CYP3A4 substrate
DG02913  CYP3A4 substrate
Metabolizing enzyme inhibitor
DG02852  CYP3A/CYP3A4 inhibitor
DG01522  CYP3A4 inhibitor
Metabolizing enzyme inducer
DG02886  CYP2C9 inducer
DG02853  CYP3A/CYP3A4 inducer
DG01635  CYP3A4 inducer

Members:
D02968  Aprepitant (JAN/USP/INN)  <JP/US>
D10895  Fosaprepitant (INN)
D06597  Fosaprepitant dimeglumine (USAN); Fosaprepitant meglumine (JAN)  <JP/US>

Comment:
ATC code: A04AD12
